ochratoxin A
Canis lupus familiaris, Comparative Toxicogenomics Database, MeSH C025589

Ochratoxin A results in increased expression of mRNA:
- ACTA2, CASP1, GSDMD, IL18, IL1B, IL6, NLRP3, PYCARD, TGFB1, TNF, VIM (PMID 33543323)

Ochratoxin A results in increased expression of protein:
- ACTA2, GSDMD, IL1B, NLRP3, PYCARD, TGFB1, VIM (PMID 33543323)

Ochratoxin A results in increased secretion of protein:
- IL6, TNF (PMID 33543323)

Ochratoxin A results in increased cleavage of protein:
- CASP1 (PMID 33543323)

Interactions in context:
- CASP1 protein affects the reaction [ochratoxin A results in increased expression of ACTA2 mRNA] (PMID 33543323)
- CASP1 protein affects the reaction [ochratoxin A results in increased expression of ACTA2 protein] (PMID 33543323)
- N-(1,2,3,5,6,7-hexahydro-S-indacen-4-ylcarbamoyl)-4-(2-hydroxy-2-propanyl)-2-furansulfonamide inhibits the reaction [ochratoxin A results in increased expression of ACTA2 protein] (PMID 33543323)
- NLRP3 protein affects the reaction [ochratoxin A results in increased expression of ACTA2 protein] (PMID 33543323)
- CASP1 protein affects the reaction [ochratoxin A results in increased expression of CASP1 mRNA] (PMID 33543323, 33543323)
- CASP1 protein affects the reaction [ochratoxin A results in increased expression of GSDMD mRNA] (PMID 33543323)
- CASP1 protein affects the reaction [ochratoxin A results in increased expression of GSDMD protein] (PMID 33543323)
- CASP1 protein affects the reaction [ochratoxin A results in increased expression of IL18 mRNA] (PMID 33543323)
- CASP1 protein affects the reaction [ochratoxin A results in increased expression of IL1B mRNA] (PMID 33543323)
- CASP1 protein affects the reaction [ochratoxin A results in increased expression of IL1B protein] (PMID 33543323)
- CASP1 protein affects the reaction [ochratoxin A results in increased expression of TGFB1 mRNA] (PMID 33543323)
- CASP1 protein affects the reaction [ochratoxin A results in increased expression of TGFB1 protein] (PMID 33543323)
- CASP1 protein affects the reaction [ochratoxin A results in increased expression of VIM mRNA] (PMID 33543323)
- CASP1 protein affects the reaction [ochratoxin A results in increased expression of VIM protein] (PMID 33543323)
- N-(1,2,3,5,6,7-hexahydro-S-indacen-4-ylcarbamoyl)-4-(2-hydroxy-2-propanyl)-2-furansulfonamide inhibits the reaction [ochratoxin A results in increased cleavage of CASP1 protein] (PMID 33543323)
- N-(1,2,3,5,6,7-hexahydro-S-indacen-4-ylcarbamoyl)-4-(2-hydroxy-2-propanyl)-2-furansulfonamide inhibits the reaction [ochratoxin A results in increased expression of CASP1 mRNA] (PMID 33543323)
- NLRP3 protein affects the reaction [ochratoxin A results in increased cleavage of CASP1 protein] (PMID 33543323)
- NLRP3 protein affects the reaction [ochratoxin A results in increased expression of CASP1 mRNA] (PMID 33543323)
- N-(1,2,3,5,6,7-hexahydro-S-indacen-4-ylcarbamoyl)-4-(2-hydroxy-2-propanyl)-2-furansulfonamide inhibits the reaction [ochratoxin A results in increased expression of GSDMD mRNA] (PMID 33543323)
- N-(1,2,3,5,6,7-hexahydro-S-indacen-4-ylcarbamoyl)-4-(2-hydroxy-2-propanyl)-2-furansulfonamide inhibits the reaction [ochratoxin A results in increased expression of GSDMD protein] (PMID 33543323)
- NLRP3 protein affects the reaction [ochratoxin A results in increased expression of GSDMD mRNA] (PMID 33543323)
- NLRP3 protein affects the reaction [ochratoxin A results in increased expression of GSDMD protein] (PMID 33543323)
- N-(1,2,3,5,6,7-hexahydro-S-indacen-4-ylcarbamoyl)-4-(2-hydroxy-2-propanyl)-2-furansulfonamide inhibits the reaction [ochratoxin A results in increased expression of IL18 mRNA] (PMID 33543323)
- NLRP3 protein affects the reaction [ochratoxin A results in increased expression of IL18 mRNA] (PMID 33543323)
- N-(1,2,3,5,6,7-hexahydro-S-indacen-4-ylcarbamoyl)-4-(2-hydroxy-2-propanyl)-2-furansulfonamide inhibits the reaction [ochratoxin A results in increased expression of IL1B mRNA] (PMID 33543323)
- N-(1,2,3,5,6,7-hexahydro-S-indacen-4-ylcarbamoyl)-4-(2-hydroxy-2-propanyl)-2-furansulfonamide inhibits the reaction [ochratoxin A results in increased expression of IL1B protein] (PMID 33543323)
- NLRP3 protein affects the reaction [ochratoxin A results in increased expression of IL1B mRNA] (PMID 33543323)
- NLRP3 protein affects the reaction [ochratoxin A results in increased expression of IL1B protein] (PMID 33543323)
- N-(1,2,3,5,6,7-hexahydro-S-indacen-4-ylcarbamoyl)-4-(2-hydroxy-2-propanyl)-2-furansulfonamide inhibits the reaction [ochratoxin A results in increased expression of NLRP3 protein] (PMID 33543323)
- NLRP3 protein affects the reaction [ochratoxin A results in increased expression of PYCARD mRNA] (PMID 33543323)
- NLRP3 protein affects the reaction [ochratoxin A results in increased expression of PYCARD protein] (PMID 33543323)
- NLRP3 protein affects the reaction [ochratoxin A results in increased expression of TGFB1 protein] (PMID 33543323)
- NLRP3 protein affects the reaction [ochratoxin A results in increased expression of VIM protein] (PMID 33543323)
- N-(1,2,3,5,6,7-hexahydro-S-indacen-4-ylcarbamoyl)-4-(2-hydroxy-2-propanyl)-2-furansulfonamide inhibits the reaction [ochratoxin A results in increased expression of PYCARD mRNA] (PMID 33543323)
- N-(1,2,3,5,6,7-hexahydro-S-indacen-4-ylcarbamoyl)-4-(2-hydroxy-2-propanyl)-2-furansulfonamide inhibits the reaction [ochratoxin A results in increased expression of PYCARD protein] (PMID 33543323)
- N-(1,2,3,5,6,7-hexahydro-S-indacen-4-ylcarbamoyl)-4-(2-hydroxy-2-propanyl)-2-furansulfonamide inhibits the reaction [ochratoxin A results in increased expression of TGFB1 protein] (PMID 33543323)
- N-(1,2,3,5,6,7-hexahydro-S-indacen-4-ylcarbamoyl)-4-(2-hydroxy-2-propanyl)-2-furansulfonamide inhibits the reaction [ochratoxin A results in increased expression of VIM protein] (PMID 33543323)

Effects on cell and tissue processes:
- ochratoxin A results in decreased cellular metabolic process, in Madin Darby Canine Kidney Cells (PMID 33543323)
- N-(1,2,3,5,6,7-hexahydro-S-indacen-4-ylcarbamoyl)-4-(2-hydroxy-2-propanyl)-2-furansulfonamide inhibits the reaction [ochratoxin A results in increased lactate dehydrogenase activity], in Madin Darby Canine Kidney Cells, Extracellular Space (PMID 33543323)
- NLRP3 protein affects the reaction [ochratoxin A results in increased lactate dehydrogenase activity], in Madin Darby Canine Kidney Cells, Extracellular Space (PMID 33543323)
- ochratoxin A results in increased lactate dehydrogenase activity, in Madin Darby Canine Kidney Cells, Extracellular Space (PMID 33543323)
- ochratoxin A results in increased pyroptosis, in Madin Darby Canine Kidney Cells (PMID 33543323)
